Reaction: NADH (MNXM10) + 3-oxodecanoyl-CoA (MNXM1104685) + H(+) (MNXM1) = (3S)-hydroxydecanoyl-CoA (MNXM1104681) + NAD(+) (MNXM8)
Mass and charge balanced.

The same reaction in each source database:
- BiGG: (S)-3-Hydroxydecanoyl-CoA + Nicotinamide adenine dinucleotide = 3-Oxodecanoyl-CoA + H+ + Nicotinamide adenine dinucleotide - reduced
- BiGG: 3-Oxodecanoyl-CoA + H+ + Nicotinamide adenine dinucleotide - reduced = (S)-3-Hydroxydecanoyl-CoA + Nicotinamide adenine dinucleotide
- BiGG: Nicotinamide adenine dinucleotide + (S)-3-Hydroxydecanoyl-CoA = H+ + Nicotinamide adenine dinucleotide - reduced + 3-Oxodecanoyl-CoA
- KEGG: (S)-Hydroxydecanoyl-CoA + NAD+ <=> 3-Oxodecanoyl-CoA + NADH + H+
- MetaCyc: (S)-3-hydroxydecanoyl-CoA + NAD+ => 3-oxodecanoyl-CoA + NADH + H+
- Rhea: (3S)-hydroxydecanoyl-CoA + NAD(+) = 3-oxodecanoyl-CoA + NADH + H(+)
- SABIO-RK: NAD+ + (S)-3-Hydroxydecanoyl-CoA = NADH + H+ + 3-Oxodecanoyl-CoA
- ModelSEED: NAD + (S)-Hydroxydecanoyl-CoA = NADH + H+ + 3-Oxodecanoyl-CoA
- ModelSEED: NADH + H+ + 3-Oxodecanoyl-CoA = NAD + (S)-Hydroxydecanoyl-CoA
- VMH: h + Nicotinamide adenine dinucleotide - reduced + 3-Oxodecanoyl-CoA => Nicotinamide adenine dinucleotide + (S)-3-Hydroxydecanoyl-CoA
- VMH: Nicotinamide adenine dinucleotide + (S)-3-Hydroxydecanoyl-CoA => h + Nicotinamide adenine dinucleotide - reduced + 3-Oxodecanoyl-CoA

Names: 3-hydroxyacyl-CoA dehydrogenase (3-oxodecanoyl-CoA); 3-hydroxyacyl-CoA dehydrogenase (C10:0); 3 hydroxyacyl CoA dehydrogenase 3 oxodecanoyl CoA peroxisomal; (S)-hydroxydecanoyl-CoA:NAD+ oxidoreductase; (S)-Hydroxydecanoyl-CoA:NAD+ oxidoreductase; R04743; hydroxyacyl-coa dehydrogenase (c10:0); 3-hydroxyacyl-CoA dehydrogenase (3-oxodecanoyl-CoA), peroxisomal; HACD4p; R_HACD4m; long-chain-3-hydroxyacyl-CoA dehydrogenase; 3-hydroxyacyl-CoA dehydrogenase
EC numbers: 1.1.1.211 (long-chain-3-hydroxyacyl-CoA dehydrogenase); 1.1.1.35 (3-hydroxyacyl-CoA dehydrogenase)
Source identifiers: BiGG HACD4, BiGG HACD4i, BiGG HACD4m, BiGG HACD4p, KEGG R04743, MetaCyc RXN-12490, Rhea 31187, SABIO-RK 4399, ModelSEED rxn03244, ModelSEED rxn20480, ModelSEED rxn34736, VMH HACD4, VMH r0726, VMH r0727
MetaNetX MNXR188203
